Category: Universal ribosomal protein uL1
Organism: Homo sapiens
Source: UniProt family, family

Members (3):
MRPL1, RPL10A, RSL1D1